Organism: Homo sapiens

Regulation collected from pathway and interaction resources:
1. NEK2 (Serine/threonine-protein kinase Nek2) activates (majority of sources) or inhibits [this gene product] [HPRD, Lit-BM-17, PhosphoPoint, PhosphoSite, SIGNOR, SPIKE, Wang, dbPTM, iPTMnet; PMID 9647649, 23443559, 25660448, 32606248, 24695856, 12140259, 21076410]
2. LRRC45 (Leucine-rich repeat-containing protein 45) activates [this gene product] [SIGNOR; PMID 24035387]
3. PCM1 (Pericentriolar material 1 protein) activates [this gene product] [SIGNOR, Wang; PMID 15659651]
4. PPP1CA (Serine/threonine-protein phosphatase PP1-alpha catalytic subunit) acts on [this gene product] [DEPOD; PMID 10880350]
5. PPP1CB (Serine/threonine-protein phosphatase PP1-beta catalytic subunit) acts on [this gene product] [DEPOD; PMID 10880350]
6. PPP1CC (Serine/threonine-protein phosphatase PP1-gamma catalytic subunit) acts on [this gene product] [DEPOD; PMID 10880350]
7. SCYL1 (N-terminal kinase-like protein) inhibits [this gene product] [SIGNOR; PMID 24769208]
8. SIK2 (Serine/threonine-protein kinase SIK2) inhibits [this gene product] [IntAct, PhosphoSite, SIGNOR, iPTMnet; PMID 20708153]
9. Signalling regulators without a cited paper, each activates [this gene product]: CAMKK1, CLK2, EPHA3, FGFR2 [Wang]
10. AR (Androgen receptor) regulates transcription of [this gene product] [HTRIdb; PMID 20610535]
11. Phosphorylation at Ser2064 by NEK2 [PhosphoSite]
12. Phosphorylation at Ser2392 by NEK2 [SIGNOR; PMID 24695856]; SIK2 [PhosphoSite, SIGNOR; PMID 20708153]
13. Phosphorylation at Ser2394 by NEK2 [SIGNOR; PMID 24695856]; SIK2 [PhosphoSite, SIGNOR; PMID 20708153]
14. Phosphorylation at Ser2417 by NEK2 [PhosphoSite, dbPTM; PMID 21076410]
15. Phosphorylation at Ser2421 by NEK2 [PhosphoSite, dbPTM; PMID 21076410]
16. Binding partners, no direction known: ATF7IP [HPRD, SPIKE; PMID 15231748]; PLEKHA5 [SPIKE; PMID 20936779]; YWHAG [HPRD, Wang; PMID 15324660]

Intercellular roles and location: intracellular

Target: CEP250
Identifier: Q9BV73
Protein name: Centrosome-associated protein CEP250